Ackr1
Organism: Mus musculus
Protein name: Atypical chemokine receptor 1

Ligands in cell-cell communication lists:
- Cxcl5 (C-X-C motif chemokine 5): listed by Baccin 2020, Cain 2020, CellChatDB v2, CellTalkDB, ConnectomeDB2025, NicheNet v1, Yuzwa 2016; CXCL signalling; secreted signaling; KEGG: mmu04060; inferred from the human pair; predicted; Chemokine; secreted ligand; curators' verdict: scavenger; PMID 20643340, 15358176
- Ccl17 (C-C motif chemokine 17): listed by Baccin 2020, CellChatDB v2, CellTalkDB, ConnectomeDB2025, NicheNet v1, Yuzwa 2016; CCL signalling; secreted signaling; inferred from the human pair; predicted; Chemokine; secreted ligand; curators' verdict: scavenger; PMID 26740381, 10699158, 15358176
- Ccl2 (C-C motif chemokine 2): listed by Baccin 2020, Cain 2020, CellChatDB v2, CellTalkDB, ConnectomeDB2025, Yuzwa 2016; CCL signalling; secreted signaling; Chemokine; secreted ligand; curators' verdict: scavenger; PMID 26740381, 31739217, 10699158, 13679391, 15358176, 17416748, 24890717
- Ccl5 (C-C motif chemokine 5): listed by Cain 2020, CellChatDB v2, CellTalkDB, ConnectomeDB2025, NicheNet v1, Yuzwa 2016; CCL signalling; secreted signaling; predicted; PMID 26740381, 10699158, 12081195, 13679391, 15358176, 17416748
- Ccl7 (C-C motif chemokine 7): listed by Baccin 2020, Cain 2020, CellChatDB v2, ConnectomeDB2025, NicheNet v1, Yuzwa 2016; CCL signalling; secreted signaling; inferred from the human pair; predicted; Chemokine; secreted ligand; curators' verdict: scavenger; PMID 26740381, 13679391, 15358176
- Ccl8 (C-C motif chemokine 8): listed by Cain 2020, CellChatDB v2, ConnectomeDB2025, NicheNet v1, Yuzwa 2016; CCL signalling; secreted signaling; inferred from the human pair; predicted; PMID 26740381, 15358176
- Cxcl1 (Growth-regulated alpha protein): listed by Baccin 2020, Cain 2020, CellChatDB v2, CellTalkDB, Yuzwa 2016; CXCL signalling; secreted signaling; KEGG: mmu04060; Chemokine; secreted ligand; curators' verdict: scavenger; PMID 12734373, 28553950
- Cxcl2 (C-X-C motif chemokine 2): listed by CellChatDB v2, CellTalkDB, ConnectomeDB2025; CXCL signalling; secreted signaling; KEGG: mmu04060; PMID 30446388
- Ccl11 (Eotaxin): listed by CellChatDB v2, ConnectomeDB2025; CCL signalling; secreted signaling; inferred from the human pair; PMID 26740381, 15358176
- Cxcl10 (C-X-C motif chemokine 10): listed by CellChatDB v2, ConnectomeDB2025; CXCL signalling; secreted signaling; KEGG: mmu04060; inferred from the human pair; PMID 15358176
- Cxcl13 (C-X-C motif chemokine 13): listed by CellChatDB v2, ConnectomeDB2025; CXCL signalling; secreted signaling; KEGG: mmu04060; inferred from the human pair; PMID 15358176
- Cxcl15 (C-X-C motif chemokine 15): listed by Cain 2020, Yuzwa 2016
- Cxcl9 (C-X-C motif chemokine 9): listed by CellChatDB v2, ConnectomeDB2025; CXCL signalling; secreted signaling; KEGG: mmu04060; inferred from the human pair; PMID 15358176
- Pf4 (Platelet factor 4): listed by NicheNet v1, Yuzwa 2016; predicted
- Ccl1 (C-C motif chemokine 1): listed by CellChatDB v2; CCL signalling; secreted signaling; PMID 26740381
- Ccl12 (C-C motif chemokine 12): listed by NicheNet v1; predicted
- Ccl13: listed by Baccin 2020; secreted ligand; curators' verdict: scavenger
- Ccl14: listed by Baccin 2020; secreted ligand; curators' verdict: scavenger
- Ccl22 (C-C motif chemokine 22): listed by Baccin 2020; Chemokine; secreted ligand; curators' verdict: scavenger; PMID 24013383
- Cxcl11 (C-X-C motif chemokine 11): listed by CellChatDB v2; CXCL signalling; secreted signaling; KEGG: mmu04060
- Cxcl12 (Stromal cell-derived factor 1): listed by ConnectomeDB2025; inferred from the human pair; PMID 34404752
- Cxcl3 (C-X-C motif chemokine 3): listed by CellChatDB v2; CXCL signalling; secreted signaling; KEGG: mmu04060
- Ppbp: listed by Cain 2020